Compound: (R)-2-(Phosphonomethyl)malate
KEGG compound C21613

[Properties]
  Formula: C5H9O8P
  Exact mass: 228.0035
  Mol weight: 228.09

[Reactions]
  (R)-2-(Phosphonomethyl)malate <=> 2-Oxo-4-phosphonobutanoate (R08881)
  Acetyl-CoA + H2O + 3-Phosphonopyruvate <=> (R)-2-(Phosphonomethyl)malate + CoA (R11708, EC 2.3.3.19)

[Pathways]
  Phosphonate and phosphinate metabolism (map00440)

[Cross-references]
  PubChem: 340125671
